IDTs produced from the engineered yeast host and the proposed mechanisms of cyclization by the cloned IDTCs
Discovery of Unclustered Fungal Indole Diterpene Biosynthetic Pathways through Combinatorial Pathway Reassembly in Engineered Yeast. Mancheng Tang, et al. J Am Chem Soc. ;137(43):13724-13727. PMC4732561, F4
